Docosahexaenoic Acids (part 1 of 2)
Homo sapiens, Comparative Toxicogenomics Database, MeSH D004281

Docosahexaenoic Acids results in increased expression of mRNA:
- GSTM2, HMOX1, NFE2L2, NQO1 (PMID 24157545)
- PPARA, PPARD (PMID 11172467)
- BAX (PMID 19015929)
- CPT1A (PMID 15307955)
- OSGIN1 (PMID 28807874)
- PPARG (PMID 15698426)
- PTGS2 (PMID 25956473)
- VDR (PMID 19667161)

Docosahexaenoic Acids results in decreased expression of mRNA:
- LEP, PPARA, SREBF1 (PMID 15949695)
- BCL2L12, FAS (PMID 19015929)
- CYP1A1 (PMID 25956473)
- MMP10 (PMID 22285823)
- MMP9 (PMID 23288142)
- SOD1 (PMID 19528198)

Docosahexaenoic Acids results in decreased activity of protein:
- CYP1A2, CYP2C19, CYP2C9, CYP2E1, CYP3A4 (PMID 16978661)
- HIF1A (PMID 19528198)

Docosahexaenoic Acids results in increased expression of protein:
- AHR, PTGS2 (PMID 25956473)
- CYP2E1 (PMID 16963249)
- HMOX1 (PMID 26163453)
- PPARA (PMID 11172467)

Docosahexaenoic Acids results in decreased expression of protein:
- IL1B, IL2, TNF (PMID 9415022)
- BCL2 (PMID 11090257)

Docosahexaenoic Acids affects the localization of protein:
- CYCS, NFE2L2, TP53 (PMID 28807874)

Docosahexaenoic Acids analog results in decreased phosphorylation of protein:
- AKT1, RPS6 (PMID 27041074)

Docosahexaenoic Acids results in increased activity of protein:
- CASP3 (PMID 19341237)
- PPARG (PMID 15698426)

Docosahexaenoic Acids affects the expression of protein:
- CRP (PMID 22113248)
- IFNG (PMID 9415022)

Docosahexaenoic Acids results in increased phosphorylation of protein:
- MAPK1, MAPK3 (PMID 26163453)

Docosahexaenoic Acids binds to protein:
- NR1H4 (PMID 15307955)
- RXRB (PMID 11939783)

Docosahexaenoic Acids results in increased secretion of protein:
- ADIPOQ (PMID 20814411)

Docosahexaenoic Acids results in decreased expression of:
- BCL2 (PMID 19116882)

Docosahexaenoic Acids results in increased cleavage of protein:
- CASP3 (PMID 11341974)

Docosahexaenoic Acids analog results in increased expression of protein:
- CDKN1A (PMID 27041074)

Docosahexaenoic Acids results in increased expression of:
- HMOX1 (PMID 23288142)

Docosahexaenoic Acids analog results in increased cleavage of protein:
- PARP1 (PMID 27041074)

Docosahexaenoic Acids results in increased degradation of protein:
- PARP1 (PMID 11341974)

Docosahexaenoic Acids results in decreased expression of protein modified form:
- STAT3 (PMID 22285823)

Interactions in context:
- Docosahexaenoic Acids promotes the reaction [GW 4064 results in increased expression of ABCB11 mRNA] (PMID 15307955)
- [Docosahexaenoic Acids co-treated with Benzo(a)pyrene] results in increased expression of AHR protein (PMID 25956473)
- [Arsenic Trioxide co-treated with IFNA2 protein co-treated with Docosahexaenoic Acids co-treated with Emodin] results in decreased expression of AKT1 protein (PMID 17077332)
- ALB protein binds to Docosahexaenoic Acids (PMID 25451573)
- [ALB protein binds to Docosahexaenoic Acids] inhibits the reaction [ALB protein results in increased reduction of Dithionitrobenzoic Acid] (PMID 25451573)
- [Eicosapentaenoic Acid co-treated with Docosahexaenoic Acids co-treated with Oleic Acid co-treated with Folic Acid co-treated with Vitamin B 6 co-treated with Vitamin E] results in decreased expression of APOB protein (PMID 17237316)
- [CYP2E1 protein results in increased susceptibility to Docosahexaenoic Acids] which results in increased expression of BAD protein (PMID 16963249)
- [Docosahexaenoic Acids co-treated with Arsenic Trioxide] results in increased expression of BAX protein (PMID 12609832)
- [Docosahexaenoic Acids co-treated with Fluorouracil] results in increased expression of BAX mRNA (PMID 19015929)
- Docosahexaenoic Acids results in increased expression of and affects the localization of BAX protein (PMID 28807874)
- OSGIN1 protein promotes the reaction [Docosahexaenoic Acids results in increased expression of and affects the localization of BAX protein] (PMID 28807874)
- [Cytarabine co-treated with [Fatty Acids, Omega-3 results in increased abundance of [Eicosapentaenoic Acid co-treated with Docosahexaenoic Acids]]] results in decreased expression of BCL2 mRNA (PMID 39613235)
- [Cytarabine co-treated with [[ferric ammonium citrate results in increased abundance of Iron] co-treated with [Fatty Acids, Omega-3 results in increased abundance of [Eicosapentaenoic Acid co-treated with Docosahexaenoic Acids]]]] results in decreased expression of BCL2 mRNA (PMID 39613235)
- [Docosahexaenoic Acids co-treated with Fluorouracil] results in decreased expression of BCL2 mRNA (PMID 19015929)
- [Fatty Acids, Omega-3 results in increased abundance of [Eicosapentaenoic Acid co-treated with Docosahexaenoic Acids]] which results in decreased expression of BCL2 mRNA (PMID 39613235)
- [[ferric ammonium citrate results in increased abundance of Iron] co-treated with [Fatty Acids, Omega-3 results in increased abundance of [Eicosapentaenoic Acid co-treated with Docosahexaenoic Acids]]] results in decreased expression of BCL2 mRNA (PMID 39613235)
- [Docosahexaenoic Acids co-treated with Fluorouracil] results in decreased expression of BCL2L12 mRNA (PMID 19015929)
- [CYP2E1 protein results in increased susceptibility to Docosahexaenoic Acids] which results in increased activity of CASP3 protein (PMID 16963249)
- cypermethrin inhibits the reaction [Docosahexaenoic Acids results in increased cleavage of and results in increased activity of CASP3 protein] (PMID 11341974)
- [Docosahexaenoic Acids co-treated with Arsenic Trioxide] results in increased cleavage of CASP3 protein (PMID 12609832)
- [Docosahexaenoic Acids co-treated with Butyrates] results in increased activity of CASP3 protein (PMID 19116882)
- tautomycin inhibits the reaction [Docosahexaenoic Acids results in increased cleavage of and results in increased activity of CASP3 protein] (PMID 11341974)
- [CYP2E1 protein results in increased susceptibility to Docosahexaenoic Acids] which results in increased activity of CASP7 protein (PMID 16963249)
- [Docosahexaenoic Acids co-treated with Fluorouracil] results in decreased expression of CASP9 mRNA (PMID 19015929)
- Docosahexaenoic Acids inhibits the reaction [Arsenic Trioxide results in decreased activity of CAT protein] (PMID 29751151)
- Docosahexaenoic Acids inhibits the reaction [Lipopolysaccharides results in increased expression of CCL2 mRNA] (PMID 15698426)
- Docosahexaenoic Acids inhibits the reaction [Lipopolysaccharides results in increased expression of CCL2 protein] (PMID 15698426)
- [Arsenic Trioxide co-treated with IFNA2 protein co-treated with Docosahexaenoic Acids co-treated with Emodin] results in decreased expression of COPS5 protein (PMID 17077332)
- [Eicosapentaenoic Acid co-treated with Docosahexaenoic Acids co-treated with Oleic Acid co-treated with Folic Acid co-treated with Vitamin B 6 co-treated with Vitamin E] results in decreased expression of CRP protein (PMID 17237316)
- Docosahexaenoic Acids inhibits the reaction [KEAP1 protein binds to CUL3 protein] (PMID 25742418)
- [Cytarabine co-treated with [Fatty Acids, Omega-3 results in increased abundance of [Eicosapentaenoic Acid co-treated with Docosahexaenoic Acids]]] results in increased expression of CXCL8 mRNA (PMID 39613235)
- [Cytarabine co-treated with [[ferric ammonium citrate results in increased abundance of Iron] co-treated with [Fatty Acids, Omega-3 results in increased abundance of [Eicosapentaenoic Acid co-treated with Docosahexaenoic Acids]]]] results in increased expression of CXCL8 mRNA (PMID 39613235)
- [Fatty Acids, Omega-3 results in increased abundance of [Eicosapentaenoic Acid co-treated with Docosahexaenoic Acids]] which results in increased expression of CXCL8 mRNA (PMID 39613235)
- [[ferric ammonium citrate results in increased abundance of Iron] co-treated with [Fatty Acids, Omega-3 results in increased abundance of [Eicosapentaenoic Acid co-treated with Docosahexaenoic Acids]]] results in increased expression of CXCL8 mRNA (PMID 39613235)
- OSGIN1 protein promotes the reaction [Docosahexaenoic Acids affects the localization of CYCS protein] (PMID 28807874)
- [Docosahexaenoic Acids co-treated with Benzo(a)pyrene] results in decreased expression of CYP1A1 mRNA (PMID 25956473)
- [Docosahexaenoic Acids co-treated with benzo(b)fluoranthene] results in decreased expression of CYP1A1 mRNA (PMID 25956473)
- [Docosahexaenoic Acids co-treated with benzo(k)fluoranthene] results in decreased expression of CYP1A1 mRNA (PMID 25956473)
- [Docosahexaenoic Acids co-treated with pyrene] results in decreased expression of CYP1A1 mRNA (PMID 25956473)
- Docosahexaenoic Acids promotes the reaction [Calcitriol results in increased expression of CYP24A1 mRNA] (PMID 19667161)
- CYP2C19 protein results in increased metabolism of [Docosahexaenoic Acids co-treated with NADP] (PMID 16978661)
- CYP2C9 protein results in increased metabolism of [Docosahexaenoic Acids co-treated with NADP] (PMID 16978661)
- Chlormethiazole inhibits the reaction [Docosahexaenoic Acids results in increased expression of CYP2E1 protein] (PMID 16963249)
- CYP2E1 protein results in increased susceptibility to Docosahexaenoic Acids (PMID 16963249)
- [CYP2E1 protein results in increased susceptibility to Docosahexaenoic Acids] which affects the localization of FASLG protein (PMID 16963249)
- [CYP2E1 protein results in increased susceptibility to Docosahexaenoic Acids] which results in increased phosphorylation of MAP2K4 protein (PMID 16963249)
- Quercetin inhibits the reaction [[CYP2E1 protein results in increased susceptibility to Docosahexaenoic Acids] which results in increased phosphorylation of MAP2K4 protein] (PMID 16963249)
- FABP7 protein results in decreased susceptibility to Docosahexaenoic Acids (PMID 22322885)
- [Docosahexaenoic Acids co-treated with Fluorouracil] results in decreased expression of FAS mRNA (PMID 19015929)
- [Eicosapentaenoic Acid analog co-treated with Docosahexaenoic Acids analog] promotes the reaction [2,2',4,4'-tetrabromodiphenyl ether results in increased expression of GCLC mRNA] (PMID 25659769)
- Docosahexaenoic Acids inhibits the reaction [Arsenic Trioxide results in increased activity of GPT protein] (PMID 29751151)
- Docosahexaenoic Acids inhibits the reaction [Sodium Selenite results in increased expression of and results in increased activity of GPX4 protein] (PMID 14642406)
- Docosahexaenoic Acids promotes the reaction [Sodium Selenite results in increased expression of GPX4 mRNA] (PMID 14642406)
- [Docosahexaenoic Acids co-treated with Benzo(a)pyrene] results in decreased expression of GSTM1 protein (PMID 25956473)
- [Docosahexaenoic Acids co-treated with benzo(b)fluoranthene] results in decreased expression of GSTM1 protein (PMID 25956473)
- [Docosahexaenoic Acids co-treated with benzo(k)fluoranthene] results in decreased expression of GSTM1 protein (PMID 25956473)
- [Docosahexaenoic Acids co-treated with pyrene] results in decreased expression of GSTM1 protein (PMID 25956473)
- [astaxanthine co-treated with Docosahexaenoic Acids] results in increased expression of GSTM2 mRNA (PMID 24157545)
- Acetylcysteine inhibits the reaction [Docosahexaenoic Acids promotes the reaction [NFE2L2 protein binds to HMOX1 enhancer]] (PMID 26163453)
- Acetylcysteine inhibits the reaction [Docosahexaenoic Acids results in increased expression of HMOX1 protein] (PMID 26163453)
- [astaxanthine co-treated with Docosahexaenoic Acids] results in increased expression of HMOX1 mRNA (PMID 24157545)
- Docosahexaenoic Acids promotes the reaction [NFE2L2 protein binds to HMOX1 enhancer] (PMID 26163453)
- HMOX1 protein affects the reaction [Docosahexaenoic Acids inhibits the reaction [Tetradecanoylphorbol Acetate results in increased expression of and results in increased activity of MMP9 protein]] (PMID 23288142)
- HMOX1 protein affects the susceptibility to Docosahexaenoic Acids (PMID 23288142)
- U 0126 inhibits the reaction [Docosahexaenoic Acids results in increased expression of HMOX1 protein] (PMID 26163453)
- HPGD protein affects the metabolism of Docosahexaenoic Acids (PMID 25586183)
- Docosahexaenoic Acids inhibits the reaction [TNF protein results in increased expression of ICAM1 mRNA] (PMID 31499122)
- Docosahexaenoic Acids inhibits the reaction [TNF protein results in increased expression of ICAM1 protein] (PMID 31499122)
- GW 6471 inhibits the reaction [Docosahexaenoic Acids inhibits the reaction [TNF protein results in increased expression of ICAM1 mRNA]] (PMID 31499122)
- GW 6471 inhibits the reaction [Docosahexaenoic Acids inhibits the reaction [TNF protein results in increased expression of ICAM1 protein]] (PMID 31499122)
- PPARA protein affects the reaction [Docosahexaenoic Acids inhibits the reaction [TNF protein results in increased expression of ICAM1 mRNA]] (PMID 31499122)
- PPARA protein affects the reaction [Docosahexaenoic Acids inhibits the reaction [TNF protein results in increased expression of ICAM1 protein]] (PMID 31499122)
- [Arsenic Trioxide co-treated with IFNA2 protein co-treated with Docosahexaenoic Acids co-treated with Emodin] results in decreased expression of JUND protein (PMID 17077332)
- Docosahexaenoic Acids analog inhibits the reaction [Lipopolysaccharides results in increased expression of IL1B mRNA] (PMID 25586183)
- [Eicosapentaenoic Acid co-treated with Docosahexaenoic Acids co-treated with alpha-Linolenic Acid] results in increased expression of IL1B protein (PMID 16305726)
- [Eicosapentaenoic Acid co-treated with Docosahexaenoic Acids co-treated with alpha-Linolenic Acid] results in decreased expression of IL4 protein (PMID 16305726)
- Docosahexaenoic Acids analog inhibits the reaction [Lipopolysaccharides results in increased expression of IL6 mRNA] (PMID 25586183)
- [Polyphenols co-treated with Antioxidants co-treated with Eicosapentaenoic Acid co-treated with Docosahexaenoic Acids co-treated with Medroxyprogesterone Acetate co-treated with Celecoxib] results in decreased expression of IL6 (PMID 16702388)
- Docosahexaenoic Acids inhibits the reaction [GW 4064 results in increased expression of KNG1 mRNA] (PMID 15307955)
- MAP1LC3B protein results in increased susceptibility to Docosahexaenoic Acids (PMID 31499122)
- Docosahexaenoic Acids inhibits the reaction [Palmitic Acid results in increased phosphorylation of MAPK1 protein] (PMID 24986865)
- Docosahexaenoic Acids inhibits the reaction [Palmitic Acid results in increased phosphorylation of MAPK3 protein] (PMID 24986865)
- Docosahexaenoic Acids inhibits the reaction [Tetradecanoylphorbol Acetate results in increased phosphorylation of and results in increased activity of MAPK3 protein] (PMID 23288142)
- Docosahexaenoic Acids results in decreased expression of and results in decreased secretion of and results in decreased activity of MMP10 protein (PMID 22285823)
- Docosahexaenoic Acids inhibits the reaction [Tetradecanoylphorbol Acetate results in increased expression of and results in increased activity of MMP9 protein] (PMID 23288142)
- Docosahexaenoic Acids results in decreased expression of and results in decreased activity of MMP9 protein (PMID 23288142)
- 2-(4-morpholinyl)-8-phenyl-4H-1-benzopyran-4-one inhibits the reaction [Docosahexaenoic Acids affects the localization of NFE2L2 protein] (PMID 28807874)
- Acetylcysteine inhibits the reaction [Docosahexaenoic Acids affects the localization of NFE2L2 protein] (PMID 28807874)
- Acetylcysteine inhibits the reaction [Docosahexaenoic Acids results in increased expression of and affects the localization of NFE2L2 protein] (PMID 26163453)
- [astaxanthine co-treated with Docosahexaenoic Acids] results in increased expression of NFE2L2 mRNA (PMID 24157545)
- Docosahexaenoic Acids results in increased expression of and affects the localization of NFE2L2 protein (PMID 26163453)
- NFE2L2 protein promotes the reaction [Docosahexaenoic Acids results in increased expression of OSGIN1 protein] (PMID 28807874)
- [astaxanthine co-treated with Docosahexaenoic Acids] results in increased expression of NQO1 mRNA (PMID 24157545)
- [Eicosapentaenoic Acid analog co-treated with Docosahexaenoic Acids analog] inhibits the reaction [2,2',4,4'-tetrabromodiphenyl ether results in decreased expression of NQO1 mRNA] (PMID 25659769)
- Docosahexaenoic Acids inhibits the reaction [Chenodeoxycholic Acid results in increased activity of NR1H4 protein] (PMID 15307955)
- 2-(4-morpholinyl)-8-phenyl-4H-1-benzopyran-4-one inhibits the reaction [Docosahexaenoic Acids results in increased expression of OSGIN1 protein] (PMID 28807874)
- Acetylcysteine inhibits the reaction [Docosahexaenoic Acids results in increased expression of OSGIN1 protein] (PMID 28807874)
- Docosahexaenoic Acids results in increased expression of and affects the localization of OSGIN1 protein (PMID 28807874)
- OSGIN1 protein promotes the reaction [Docosahexaenoic Acids affects the localization of TP53 protein] (PMID 28807874)
- cypermethrin inhibits the reaction [Docosahexaenoic Acids results in increased degradation of PARP1 protein] (PMID 11341974)
- tautomycin inhibits the reaction [Docosahexaenoic Acids results in increased degradation of PARP1 protein] (PMID 11341974)
- [Docosahexaenoic Acids co-treated with 5-methyltetrahydrofolate] results in increased expression of PCNA protein (PMID 16870008)
- PON1 protein affects the metabolism of Docosahexaenoic Acids analog (PMID 15772423)
- PON2 protein affects the metabolism of Docosahexaenoic Acids analog (PMID 15772423)
- PON3 protein affects the metabolism of Docosahexaenoic Acids analog (PMID 15772423)
- Calcitriol promotes the reaction [Docosahexaenoic Acids results in increased expression of PPARA mRNA] (PMID 19667161)
- Docosahexaenoic Acids binds to and results in increased activity of PPARA protein (PMID 10403814)
- Calcitriol promotes the reaction [Docosahexaenoic Acids results in increased expression of PPARD mRNA] (PMID 19667161)
- bisphenol A diglycidyl ether inhibits the reaction [Docosahexaenoic Acids results in increased activity of PPARG protein] (PMID 15698426)
- Docosahexaenoic Acids inhibits the reaction [Tetradecanoylphorbol Acetate results in increased activity of PRKCD protein] (PMID 23288142)
- [Docosahexaenoic Acids co-treated with Benzo(a)pyrene] results in increased expression of PTGS2 mRNA (PMID 25956473)
- [Docosahexaenoic Acids co-treated with Benzo(a)pyrene] results in increased expression of PTGS2 protein (PMID 25956473)
- [Docosahexaenoic Acids co-treated with benzo(b)fluoranthene] results in increased expression of PTGS2 mRNA (PMID 25956473)
- [Docosahexaenoic Acids co-treated with benzo(k)fluoranthene] results in increased expression of PTGS2 mRNA (PMID 25956473)
- [Docosahexaenoic Acids co-treated with pyrene] results in increased expression of PTGS2 mRNA (PMID 25956473)
- bisphenol A diglycidyl ether inhibits the reaction [Docosahexaenoic Acids inhibits the reaction [Lipopolysaccharides results in increased activity of RELA protein]] (PMID 15698426)
- Docosahexaenoic Acids affects the reaction [TNF protein affects the localization of and results in increased activity of RELA protein] (PMID 31499122)
- Docosahexaenoic Acids inhibits the reaction [Lipopolysaccharides results in increased activity of RELA protein] (PMID 15698426)
- GW 6471 affects the reaction [Docosahexaenoic Acids affects the reaction [TNF protein affects the localization of and results in increased activity of RELA protein]] (PMID 31499122)
- Docosahexaenoic Acids binds to and results in increased activity of RXRA protein (PMID 12844485, 16258897)
- Docosahexaenoic Acids inhibits the reaction [Cycloheximide promotes the reaction [Palmitic Acid results in increased degradation of SORT1 protein]] (PMID 24986865)
- Docosahexaenoic Acids inhibits the reaction [Palmitic Acid results in decreased expression of SORT1 protein] (PMID 24986865)
- Docosahexaenoic Acids analog inhibits the reaction [Lipopolysaccharides results in increased expression of TNF mRNA] (PMID 25586183)
- [Polyphenols co-treated with Antioxidants co-treated with Eicosapentaenoic Acid co-treated with Docosahexaenoic Acids co-treated with Medroxyprogesterone Acetate co-treated with Celecoxib] results in decreased expression of TNF (PMID 16702388)
- [Cytarabine co-treated with [Fatty Acids, Omega-3 results in increased abundance of [Eicosapentaenoic Acid co-treated with Docosahexaenoic Acids]]] results in increased expression of TP53 mRNA (PMID 39613235)
- [Cytarabine co-treated with [[ferric ammonium citrate results in increased abundance of Iron] co-treated with [Fatty Acids, Omega-3 results in increased abundance of [Eicosapentaenoic Acid co-treated with Docosahexaenoic Acids]]]] results in increased expression of TP53 mRNA (PMID 39613235)
- [Fatty Acids, Omega-3 results in increased abundance of [Eicosapentaenoic Acid co-treated with Docosahexaenoic Acids]] which results in increased expression of TP53 mRNA (PMID 39613235)
- [[ferric ammonium citrate results in increased abundance of Iron] co-treated with [Fatty Acids, Omega-3 results in increased abundance of [Eicosapentaenoic Acid co-treated with Docosahexaenoic Acids]]] results in increased expression of TP53 mRNA (PMID 39613235)
- [Calcitriol co-treated with Docosahexaenoic Acids] results in increased expression of VDR mRNA (PMID 19667161)

Effects on cell and tissue processes:
- Acetylcysteine inhibits the reaction [Docosahexaenoic Acids results in increased activation of protein kinase B activity], in MCF-7 Cells (PMID 28807874)
- Docosahexaenoic Acids results in increased activation of protein kinase B activity, in MCF-7 Cells (PMID 28807874)
- [Eicosapentaenoic Acid analog co-treated with Docosahexaenoic Acids analog] inhibits the reaction [2,2',4,4'-tetrabromodiphenyl ether results in decreased aerobic electron transport chain], in Hep G2 Cells (PMID 25659769)
- Docosahexaenoic Acids deficiency results in increased aggressive behavior (PMID 25827608)
- [CYP2E1 protein results in increased susceptibility to Docosahexaenoic Acids] which results in increased apoptotic DNA fragmentation, in Hep G2 Cells (PMID 16963249)
- Butylated Hydroxytoluene inhibits the reaction [Docosahexaenoic Acids results in increased apoptotic process], in Pancreas, Cell Line, Tumor (PMID 16201853)
- Chlormethiazole inhibits the reaction [[CYP2E1 protein results in increased susceptibility to Docosahexaenoic Acids] which results in increased apoptotic process], in Hep G2 Cells (PMID 16963249)
- [CYP2E1 protein results in increased susceptibility to Docosahexaenoic Acids] which results in increased apoptotic process, in Hep G2 Cells (PMID 16963249)
- [Cystathionine inhibits the reaction [Docosahexaenoic Acids results in increased transport of Glutathione]] which results in decreased apoptotic process, in Pancreas, Cell Line, Tumor (PMID 16201853)
- Docosahexaenoic Acids analog results in increased apoptotic process, in MCF-7 Cells (PMID 27041074)
- Docosahexaenoic Acids analog results in increased apoptotic process, in Breast, Cell Line, Tumor (PMID 27041074)
- Docosahexaenoic Acids inhibits the reaction [Arsenic Trioxide results in increased apoptotic process], in Cell Line (PMID 29751151)
- Docosahexaenoic Acids inhibits the reaction [[TNF co-treated with Cycloheximide] results in increased apoptotic process], in Monocytes, U937 Cells (PMID 10801904)
- Docosahexaenoic Acids inhibits the reaction [TNF results in increased apoptotic process], in Monocytes, U937 Cells (PMID 10801904)
- Docosahexaenoic Acids results in increased apoptotic process, in Pancreas, Cell Line, Tumor (PMID 16201853)
- [[[Fatty Acids, Omega-3 results in increased abundance of [Eicosapentaenoic Acid co-treated with Docosahexaenoic Acids]] co-treated with [ferric ammonium citrate results in increased abundance of Iron]] co-treated with Cytarabine] results in increased apoptotic process, in B-Lymphocytes, Cell Line, Tumor (PMID 39613235)
- [[Fatty Acids, Omega-3 results in increased abundance of [Eicosapentaenoic Acid co-treated with Docosahexaenoic Acids]] co-treated with [ferric ammonium citrate results in increased abundance of Iron]] results in increased apoptotic process, in B-Lymphocytes, Cell Line, Tumor (PMID 39613235)
- [[Fatty Acids, Omega-3 results in increased abundance of [Eicosapentaenoic Acid co-treated with Docosahexaenoic Acids]] which co-treated with Cytarabine] results in increased apoptotic process, in B-Lymphocytes, Cell Line, Tumor (PMID 39613235)
- [Fatty Acids, Omega-3 results in increased abundance of [Eicosapentaenoic Acid co-treated with Docosahexaenoic Acids]] which results in increased apoptotic process, in B-Lymphocytes, Cell Line, Tumor (PMID 39613235)
- [Methionine inhibits the reaction [Docosahexaenoic Acids results in increased transport of Glutathione]] which results in decreased apoptotic process, in Pancreas, Cell Line, Tumor (PMID 16201853)
- Quercetin inhibits the reaction [[CYP2E1 protein results in increased susceptibility to Docosahexaenoic Acids] which results in increased apoptotic process], in Hep G2 Cells (PMID 16963249)
